Organism: Homo sapiens
Type: enzyme
EC: 2.7.11.1
Location: Nucleus; Cytoplasm
General function: Involved in protein kinase activity
Specific function: Modulator of polycomb-mediated repression, which can be activated either by ERK, p38 and JNK. Substrate of CSBP. In vitro, phosphorylates HSPB1, BMI1/PCGF4 and TCF3
Domains: Pkinase (PF00069)

Associated metabolites:
Adenosine triphosphate; ADP

Gene Ontology:
Function: atp binding; binding; catalytic activity; transferase activity; protein serine/threonine kinase activity; protein kinase activity; transferase activity, transferring phosphorus-containing groups; kinase activity; nucleoside binding; adenyl ribonucleotide binding; adenyl nucleotide binding; purine nucleoside binding
Process: cellular metabolic process; metabolic process; phosphorus metabolic process; protein amino acid phosphorylation; phosphorylation; phosphate metabolic process

References:
PMID 15489334, PMID 19413330, PMID 19054851, PMID 17344846, PMID 8626550, PMID 8622688, PMID 10781029, PMID 15302577, PMID 15563468

Protein: MAP kinase-activated protein kinase 3 (gene MAPKAPK3, UniProt Q16644, HMDBP11583, locus 3p21.3); also called 3pK, Chromosome 3p kinase, MAPK-activated protein kinase 3, MAPKAP kinase 3, MAPKAPK-3